Triglycerides
Bos taurus, Comparative Toxicogenomics Database, MeSH D014280

Effects on cell and tissue processes:
- [Folic Acid affects triglyceride metabolic process] which results in increased abundance of Triglycerides, in Liver (PMID 17582128)
